TPP regulon
Bacillus amyloliquefaciens FZB42, RegPrecise 3

Biological process: Thiamine biosynthesis
Effector: Thiamine pyrophosphate
Regulator family: RF00059
Regulog: TPP - Bacillales
Regulator type: RNA regulatory element
Size: 18 genes in 6 operons
Method: comparative genomics reconstruction; positions are relative to the first gene's start codon

Regulated operons:
Operon RBAM_005680-thyA-RBAM_005700-thiD-RBAM_005720
  Element: AAAGTCACTAGGGGA... at -180 (score 80.9)
  RBAM_005680: Putative (deoxy)tymidine deoxyribosyltransferase
  thyA (RBAM_005690): Thymidylate synthase (EC 2.1.1.45)
  RBAM_005700: S-adenosylmethionine (SAM)-dependent methyltransferase
  thiD (RBAM_005710): Phosphomethylpyrimidine kinase (EC 2.7.4.7)
  RBAM_005720: HAD-superfamily subfamily IIA hydrolase / Nudix superfamily hydrolase
Operon thiT
  Element: ATGACCACAAGGGGA... at -200 (score 62.6)
  thiT (RBAM_028100): Substrate-specific component ThiT of thiamin ECF transporter
Operon thiC
  Element: ATAGTTACTGGGGGT... at -231 (score 82.3)
  thiC (RBAM_009060): Thiamin biosynthesis protein ThiC
Operon ylmB
  Element: ATTCACCCTGGGGGT... at -181 (score 68.4)
  ylmB (RBAM_015180): N-formyl-4-amino-5-aminomethyl-2-methylpyrimidine deformylase ( EC 3.5.1.- )
Operon tenA-tenI-thiO-thiS-thiG-thiF-thiD
  Element: ATGACCACTAGGGGT... at -192 (score 80.3)
  tenA (RBAM_011660): 4-amino-5-aminomethyl-2-methylpyrimidine hydrolase TenA
  tenI (RBAM_011670): Thiamin-phosphate pyrophosphorylase (EC 2.5.1.3)
  thiO (RBAM_011680): Glycine oxidase ThiO (EC 1.4.3.19)
  thiS (RBAM_011690): Sulfur carrier protein ThiS
  thiG (RBAM_011700): Thiazole synthase ThiG
  thiF (RBAM_011710): Sulfur carrier protein adenylyltransferase ThiF
  thiD (RBAM_011720): Phosphomethylpyrimidine kinase (EC 2.7.4.7)
Operon ykoE-ykoD-ykoC
  Element: GGAAACGCACTAGGG... at -294 (score 80.8)
  ykoE (RBAM_013090): Substrate-specific component YkoE of thiamin-regulated ECF transporter for HydroxyMethylPyrimidine
  ykoD (RBAM_013080): Duplicated ATPase component YkoD of energizing module of thiamin-regulated ECF transporter for HydroxyMethylPyrimidine
  ykoC (RBAM_013070): Transmembrane component YkoC of energizing module of thiamin-regulated ECF transporter for HydroxyMethylPyrimidine
